A KEGG ortholog group

Reactions catalysed:
- D-Mannonate <=> 2-Dehydro-3-deoxy-D-gluconate + H2O (R05606)

Pathways:
- Pentose and glucuronate interconversions (map00040)
- Metabolic pathways (map01100)
- Microbial metabolism in diverse environments (map01120)

Modules:
- Glucuronate degradation, glucuronate => pyruvate + glyceraldehyde-3P (M00061)

Functional classification:
- Enzymes > 4. Lyases > 4.2  Carbon-oxygen lyases > 4.2.1  Hydro-lyases > 4.2.1.8  this ortholog

Name of this ortholog: mannonate dehydratase
KEGG ortholog K01686
Symbol: uxuA
EC: 4.2.1.8

Genes in model organisms:
- Escherichia coli K-12 MG1655: uxuA
- Bacillus subtilis subsp. subtilis 168: uxuA

Cross-references:
- COG: COG1312
- GO: 0008927

References:
- Blanco C et al. The regulatory region of the uxuAB operon in Escherichia coli K12. Mol Gen Genet 202:112-9 (1986) PMID:3083215
